Reaction: 2,6-Dichloro-p-benzoquinone + NADH + H+ <=> 2,6-Dichlorohydroquinone + NAD+
KEGG reaction R11091

[Equation]
2,6-Dichloro-p-benzoquinone + NADH + H+ <=> 2,6-Dichlorohydroquinone + NAD+

[Compounds]
* NAD+ (C00003, C21H28N7O14P2)
* NADH (C00004, C21H29N7O14P2)
* H+ (C00080, H)
* 2,6-Dichlorohydroquinone (C07097, C6H4Cl2O2)
* 2,6-Dichloro-p-benzoquinone (C21103, C6H2Cl2O2)

[Substrate-product pairs]
* NAD+ / NADH (RC00001)
* 2,6-Dichlorohydroquinone / 2,6-Dichloro-p-benzoquinone (RC03353)

[Pathways]
* Chlorocyclohexane and chlorobenzene degradation (map00361)
* Microbial metabolism in diverse environments (map01120)
